Pathway figure: Ferroptosis: molecular mechanisms and health implications
Paper: Ferroptosis: molecular mechanisms and health implications. Daolin Tang, et al. Cell Res. 2021 Feb;31(2):107-125. PMC8026611, Fig. 2
Candidate Homo sapiens genes, from OCR of the figure and alias matching: TF, LTF, NIN, NCOA4, STEAP3, CBS, GLS2, FTH1, GCLC, FTL, CTH, GOT1, SLC11A2, VDAC2, VDAC3, G6PD, GSS, ACACA, RAB7A, HMGCR, FASN, GPX4, FDFT1, SQLE, TXN, ADA, TPD52, CAV1, ACSL4, NOS2, CHMP5, LPCAT3, GCH1, CHMP6, POR, AIFM2, PEX10, PEX3, SLC7A11, SLC3A2, DPP4, SLC38A1, SLC1A5, TFRC, SLC40A1

Caption: Ferroptosis can occur through two major pathways, the extrinsic or transporter-dependent pathway (e.g., decreased cysteine or glutamine uptake and increased iron uptake), and the intrinsic or enzyme-regulated pathway (e.g., the inhibition of GPX4).
